Organism: Homo sapiens
Source: HGNC, mainclass

Members (8):
- MYL10, MYL11, MYL12A, MYL12B, MYL2, MYL5, MYL7, MYL9

Category: Myosin light chains, class 2